Disease: Duchenne muscular dystrophy
Species: Mus musculus
Database: PhosphoSitePlus disease-associated sites

Proteins with increased modification (2):
- Dag1 (dystroglycan 1): Y890-p increased (knockout of site ameliorates disease in mouse model); PMID 22810924
- Ryr2 (ryanodine receptor 2, cardiac): S2807-p increased (S2808A mutation reduces cardiomyopathy and mortality in mdx mice); PMID 20615971
